L-histidine degradation into L-glutamate in Chloroflexus aggregans (strain MD-66 / DSM 9485)

Class: Amino-acid degradation

Sub-pathway: N-formimidoyl-L-glutamate from L-histidine
Step 3 of 3: Imidazolonepropionase, gene hutI (Cagg_1659), UniProt B8GA45, EC 3.5.2.7
  4-imidazolone-5-propanoate + H2O = N-formimidoyl-L-glutamate [RHEA:23660]
  Cofactors: Zn(2+), Fe(3+)
  Location: Cytoplasm
  Function: Catalyzes the hydrolytic cleavage of the carbon-nitrogen bond in imidazolone-5-propanoate to yield N-formimidoyl-L-glutamate. It is the third step in the universal histidine degradation pathway.
  Evidence for the pathway: by sequence model
